Pathway figure: Anthraquinones from the Aerial Parts of Rubia cordifolia with Their NO Inhibitory and Antibacterial Activities
Paper: Anthraquinones from the Aerial Parts of Rubia cordifolia with Their NO Inhibitory and Antibacterial Activities. Han Luo, et al. Molecules. 2022 Mar;27(5):1730. PMC8911942, SF1

Caption: Plausible biosynthetic pathway for compounds 1–20.
